A compound

Properties
  Formula: C12H13N5O6S2
  Exact mass: 387.0307
  Mol weight: 387.3915

Classification
  Pesticides > Pesticides > Herbicides > Sulfonylurea herbicides

Name of this compound: Thifensulfuron-methyl
KEGG compound C10957
Also called: Thifensulfuron methyl

Cross-references
  CAS: 79277-27-3
  PubChem: 13140
  ChEBI: 83453
  PDB-CCD: R4O[PDBj]
  NIKKAJI: J372.958C
